One lipid class (a kind of Globoside Branched Forssman), from SwissLipids.
SMILES: [C@@H]1([C@H](O[C@@H](O[C@@H]2[C@H]([C@@H](O[C@H]3[C@H](O[C@@H](O[C@@H]4[C@H](O[C@@H](OC[C@@H]([C@@H](/C=C/CCCCCCCCCCCCC)O)NC(=O)*)[C@@H]([C@H]4O)O)CO)[C@@H]([C@H]3O)O)CO)O[C@@H]([C@@H]2O[C@@H]5O[C@@H]([C@H](O)[C@@H]([C@H]5NC(C)=O)O[C@H]6[C@@H]([C@H]([C@@H](O)[C@H](O6)CO)O)O)CO)CO)O)[C@@H]([C@H]1O[C@@H]7[C@@H]([C@H]([C@@H](O)[C@H](O7)CO)O)NC(C)=O)NC(C)=O)CO)O

The entry described above is Globoside Branched Forssman (d18:1(4E)).